Caption: Salicylic acid metabolic pathway in A. niger. Boxes near an arrow represent the enzymes catalyzing the reactions. Suggested pathways are marked with dashed arrows. Pathways that were not observed in A. niger but in other Aspergilli are marked with brown (A. terreus), orange (A. fumigatus) or light blue (A. nidulans) arrows
Paper: An Updated Perspective on the Aromatic Metabolic Pathways of Plant-Derived Homocyclic Aromatic Compounds in Aspergillus niger. Ronnie J. M. Lubbers, et al. Microorganisms. 2025 Aug;13(8). PMC12388069, F6
Pathway figure: Salicylic acid metabolic pathway in A
